Methiothepin
Mus musculus, Comparative Toxicogenomics Database, MeSH D008719

Interactions in context:
- [Methiothepin binds to and results in decreased activity of HTR2A protein] which results in decreased susceptibility to Cocaine (PMID 10764922)

Effects on cell and tissue processes:
- Methiothepin inhibits the reaction [[9-cis-retinal results in increased cellular response to high light intensity] which results in increased cell death], in Photoreceptor Cells, Cell Line (PMID 24519941)
